EC 5.3.2.7: ascopyrone tautomerase

Reaction catalysed:
- ascopyrone M = ascopyrone P
Other names: 1,5-anhydro-D-glycero-hex-3-en-2-ulose tautomerase; APM tautomerase; APTM; ascopyrone intramolecular oxidoreductase; ascopyrone isomerase; ascopyrone P tautomerase
Comments:
- Catalyzes one of the steps in the anhydrofructose pathway, which leads to the degradation of glycogen and starch via 1,5-anhydro-D-fructose.
- The other enzymes involved in this pathway are EC 4.2.1.110, EC 4.2.1.111 and EC 4.2.2.13.
- Ascopyrone P is an anti-oxidant.
- Formerly EC 5.3.3.15.
Class: Isomerases (EC 5.-.-.-) > Intramolecular oxidoreductases (EC 5.3.-.-) > Interconverting keto- and enol-groups (EC 5.3.2.-)
Rhea reactions: ascopyrone M = ascopyrone P (RHEA:22568)

Swiss-Prot proteins (1 in 1 organisms):
- Anthracobia melaloma (Charcoal eyelash) (Peziza melaloma): APTM1 (P0DYK9)
